THEM4 (thioesterase superfamily member 4)
Signalling relations curated in SPIKE. Organism: Homo sapiens.

- Member of: PKB regulator [cytosol] (family)